Lrp10 (MGI:MGI:1929480)
GO-CAM causal activity model. Organism: Mus musculus.

Annotated activities:
- Lrp10 has low-density lipoprotein particle receptor activity [PMID 11123907]
- Lrp10 acts causally upstream of or within inner ear development [PMID 21795542]
- Lrp10 acts causally upstream of or within lipid metabolic process [PMID 11123907]
- Lrp10 acts causally upstream of or within lipid transport [PMID 11123907]
Other statements:
- Lrp10 (located in membrane) [PMID 11123907]